Polylactic Acid-Polyglycolic Acid Copolymer
Homo sapiens, Comparative Toxicogenomics Database, MeSH D000077182

Interactions in context:
- [Polylactic Acid-Polyglycolic Acid Copolymer co-treated with Apigenin] results in increased expression of APAF1 protein (PMID 24070738)
- [Polylactic Acid-Polyglycolic Acid Copolymer co-treated with Apigenin] results in increased expression of BAX mRNA (PMID 24070738)
- [Polylactic Acid-Polyglycolic Acid Copolymer co-treated with Apigenin] results in increased expression of BAX protein (PMID 24070738)
- [Polylactic Acid-Polyglycolic Acid Copolymer co-treated with Apigenin] results in decreased expression of BCL2 mRNA (PMID 24070738)
- [Polylactic Acid-Polyglycolic Acid Copolymer co-treated with Apigenin] results in decreased expression of BCL2 protein (PMID 24070738)
- [Polylactic Acid-Polyglycolic Acid Copolymer co-treated with Apigenin] results in increased expression of CASP3 mRNA (PMID 24070738)
- [Polylactic Acid-Polyglycolic Acid Copolymer co-treated with Apigenin] results in increased expression of CASP3 protein (PMID 24070738)
- [Polylactic Acid-Polyglycolic Acid Copolymer co-treated with Apigenin] results in increased expression of CASP9 mRNA (PMID 24070738)
- [Polylactic Acid-Polyglycolic Acid Copolymer co-treated with Apigenin] results in increased expression of CASP9 protein (PMID 24070738)
- [Polylactic Acid-Polyglycolic Acid Copolymer co-treated with Apigenin] affects the localization of CYCS protein (PMID 24070738)
- [Polylactic Acid-Polyglycolic Acid Copolymer co-treated with Apigenin] results in increased cleavage of PARP1 protein (PMID 24070738)

Effects on cell and tissue processes:
- [[[TF protein binds to Polylactic Acid-Polyglycolic Acid Copolymer] which co-treated with Poloxamer] results in increased xenobiotic metabolic process] promotes the reaction [Doxorubicin results in increased negative regulation of cell population proliferation], in Cell Line, Tumor (PMID 33984456)
- [[TF protein binds to Polylactic Acid-Polyglycolic Acid Copolymer] co-treated with [Poloxamer co-treated with Doxorubicin]] results in increased negative regulation of mitotic cell cycle, in Cell Line, Tumor (PMID 33984456)
- [Polylactic Acid-Polyglycolic Acid Copolymer co-treated with Apigenin] affects positive regulation of apoptotic DNA fragmentation, in Skin, Cell Line, Tumor (PMID 24070738)
- [Polylactic Acid-Polyglycolic Acid Copolymer co-treated with Apigenin] affects positive regulation of apoptotic process, in Skin, Cell Line, Tumor (PMID 24070738)
- [[TF protein binds to Polylactic Acid-Polyglycolic Acid Copolymer] co-treated with [Poloxamer co-treated with Doxorubicin]] results in increased positive regulation of apoptotic process, in Cell Line, Tumor (PMID 33984456)
- [[TF protein binds to Polylactic Acid-Polyglycolic Acid Copolymer] co-treated with [Poloxamer co-treated with Doxorubicin]] results in increased positive regulation of reactive oxygen species biosynthetic process, in Cell Line, Tumor (PMID 33984456)
- [Polylactic Acid-Polyglycolic Acid Copolymer co-treated with Apigenin] affects reactive oxygen species metabolic process, in Skin, Cell Line, Tumor (PMID 24070738)
- [Polylactic Acid-Polyglycolic Acid Copolymer co-treated with Apigenin] affects response to oxidative stress, in Skin, Cell Line, Tumor (PMID 24070738)
- [[TF protein binds to Polylactic Acid-Polyglycolic Acid Copolymer] which co-treated with Poloxamer] results in increased xenobiotic metabolic process, in Cell Line, Tumor (PMID 33984456)
- [[[TF protein binds to Polylactic Acid-Polyglycolic Acid Copolymer] which co-treated with Poloxamer] results in increased xenobiotic metabolic process] which results in increased uptake of and results in increased susceptibility to Doxorubicin, in Cell Line, Tumor (PMID 33984456)
